EC 2.7.4.8: guanylate kinase (BRENDA) (part 3 of 3)

Nomura, Y.; Izumi, A.; Fukunaga, Y.; Kusumi, K.; Iba, K.; Watanabe, S.; Nakahira, Y.; Weber, A.P.; Nozawa, A.; Tozawa, Y. Diversity in guanosine 3,5-bisdiphosphate (ppGpp) sensitivity among guanylate kinases of bacteria and plants (2014), J. Biol. Chem., 289, 15631-15641.
Organisms: Arabidopsis thaliana, Bacillus subtilis, Escherichia coli, Synechococcus elongatus, Synechococcus elongatus PCC 7942, Oryza sativa Japonica Group, Oryza sativa Japonica Group Nipponbare, Pisum sativum, Saccharomyces cerevisiae
Protein: GK3 (Q94JM2) [Arabidopsis thaliana]; V2 (Q10M74), GK1 (Q2QPW1) [Oryza sativa Japonica Group, Oryza sativa Japonica Group Nipponbare]; PsGKpm (W8VNI6), PsGKc (W8VZ39) (PsGKpm (W8VNI6): cv. Toyonari, gene PsGKpm; PsGKc (W8VZ39): cv. Toyonari, gene PsGKc) [Pisum sativum]; GUK1 (P15454) [Saccharomyces cerevisiae]
Natural substrates and products: ATP + GMP -> ADP + GDP [Bacillus subtilis, Escherichia coli, Synechococcus elongatus, Saccharomyces cerevisiae, Pisum sativum, Oryza sativa Japonica Group, Arabidopsis thaliana, Oryza sativa Japonica Group Nipponbare, Synechococcus elongatus PCC 7942]
Cofactors: ATP [Bacillus subtilis, Escherichia coli, Synechococcus elongatus, Saccharomyces cerevisiae, Pisum sativum, Oryza sativa Japonica Group, Arabidopsis thaliana]
Metals and ions: Mg2+ (required) [Bacillus subtilis, Escherichia coli, Synechococcus elongatus, Saccharomyces cerevisiae, Pisum sativum, Oryza sativa Japonica Group, Arabidopsis thaliana]
Inhibitors (-): guanosine 3',5'-bisdiphosphate (specific inhibition of the organellar isozyme) [Arabidopsis thaliana, Oryza sativa Japonica Group, Pisum sativum]; guanosine 3',5'-bisdiphosphate (specific inhibition of the isozyme) [Bacillus subtilis]; no inhibition of the cytosolic isozyme by guanosine 3',5'-bisdiphosphate [Escherichia coli, Oryza sativa Japonica Group, Pisum sativum, Saccharomyces cerevisiae, Synechococcus elongatus]
Ki: 0.0028 mM for guanosine 3',5'-bisdiphosphate (versus GMP, pH 7.5, 30°C) [Oryza sativa Japonica Group]
IC50: 0.01 mM for guanosine 3',5'-bisdiphosphate (versus GMP, pH 7.5, 30°C) [Oryza sativa Japonica Group]
KM: 0.073 mM for GMP (recombinant chloroplast isozyme, pH 7.5, 30°C) [Oryza sativa Japonica Group]; 0.156 mM for GMP (recombinant cytosolic isozyme, pH 7.5, 30°C) [Escherichia coli]; 0.165 mM for GMP (recombinant isozyme, pH 7.5, 30°C) [Bacillus subtilis]; 0.202 mM for GMP (recombinant cytosolic isozyme, pH 7.5, 30°C) [Oryza sativa Japonica Group]
kcat: 23 s-1 for GMP (recombinant chloroplast isozyme, pH 7.5, 30°C) [Oryza sativa Japonica Group]; 52 s-1 for GMP (recombinant isozyme, pH 7.5, 30°C) [Bacillus subtilis]; 70 s-1 for GMP (recombinant cytosolic isozyme, pH 7.5, 30°C) [Oryza sativa Japonica Group]; 209 s-1 for GMP (recombinant cytosolic isozyme, pH 7.5, 30°C) [Escherichia coli]
kcat/KM: 314 mM-1 s-1 for GMP (recombinant isozyme, pH 7.5, 30°C) [Bacillus subtilis]; 317 mM-1 s-1 for GMP (recombinant chloroplast isozyme, pH 7.5, 30°C) [Oryza sativa Japonica Group]; 344 mM-1 s-1 for GMP (recombinant cytosolic isozyme, pH 7.5, 30°C) [Oryza sativa Japonica Group]; 1347 mM-1 s-1 for GMP (recombinant cytosolic isozyme, pH 7.5, 30°C) [Escherichia coli]
Function: metabolism (guanylate kinase is a key enzyme in guanine nucleotide biosynthesis, purine biosynthetic pathways in plant cells and bacteria, overview) [Bacillus subtilis, Synechococcus elongatus, Saccharomyces cerevisiae, Pisum sativum, Oryza sativa Japonica Group, Arabidopsis thaliana]; metabolism (guanylate kinase is a key enzyme in guanine nucleotide biosynthesis, purine biosynthetic pathways in plant cells and bacteria, overview. Accumulation of guanosine 3',5'-bisdiphosphate has little effect on the guanine nucleotide profile of Escherichia coli) [Escherichia coli]; physiological function (guanylate kinase is a key enzyme in guanine nucleotide biosynthesis that catalyzes the conversion of GMP to GDP, is a target of regulation by guanosine 3',5'-bisdiphosphate in chloroplasts. Plants have two distinct types of GK that are localized to organelles (GKpm) or to the cytosol (GKc) and both are essential for growth and development) [Pisum sativum]; physiological function (guanylate kinase is a key enzyme in guanine nucleotide biosynthesis that catalyzes the conversion of GMP to GDP, is a target of regulation by guanosine 3',5'-bisdiphosphate in chloroplasts. Plants have two distinct types of GK that are localized to organelles (GKpm) or to the cytosol (GKc) and both are essential for growth and development. guanosine 3',5'-bisdiphosphate plays a pivotal role in the regulation of GTP biosynthesis in chloroplasts through specific inhibition of GKpm activity, with the regulation of GTP biosynthesis in chloroplasts thus being independent of that in the cytosol) [Pisum sativum]; physiological function (guanylate kinase is a key enzyme in guanine nucleotide biosynthesis that catalyzes the conversion of GMP to GDP, is a target of regulation by guanosine 3',5'-bisdiphosphate in chloroplasts. Plants have two distinct types of GK that are localized to organelles (GKpm) or to the cytosol (GKc) and both are essential for growth and development. guanosine 3',5'-bisdiphosphate plays a pivotal role in the regulation of GTP biosynthesis in chloroplasts through specific inhibition ofGKpmactivity, with the regulation of GTP biosynthesis in chloroplasts thus being independent of that in the cytosol) [Oryza sativa Japonica Group, Arabidopsis thaliana]
Localisation: chloroplast [Oryza sativa Japonica Group, Arabidopsis thaliana, Pisum sativum]; cytosol [Escherichia coli, Synechococcus elongatus, Saccharomyces cerevisiae, Pisum sativum, Oryza sativa Japonica Group]
Source tissue: leaf [Pisum sativum, Oryza sativa Japonica Group, Arabidopsis thaliana]
pH optimum: 7.5 (assay at) [Bacillus subtilis, Escherichia coli, Synechococcus elongatus, Saccharomyces cerevisiae, Pisum sativum, Oryza sativa Japonica Group, Arabidopsis thaliana]
Temperature optimum: 30 °C (assay at) [Bacillus subtilis, Escherichia coli, Synechococcus elongatus, Saccharomyces cerevisiae, Pisum sativum, Oryza sativa Japonica Group, Arabidopsis thaliana]
Cloning: recombinant expression of His-tagged enzyme in Escherichia coli strain BL21(DE3) [Bacillus subtilis, Escherichia coli, Synechococcus elongatus, Saccharomyces cerevisiae, Pisum sativum, Oryza sativa Japonica Group, Arabidopsis thaliana]
Purification: recombinant His-tagged enzyme from Escherichia coli strain BL21(DE3) by metal affinity chromatography [Bacillus subtilis, Escherichia coli, Synechococcus elongatus, Saccharomyces cerevisiae, Pisum sativum, Oryza sativa Japonica Group, Arabidopsis thaliana]; recombinant His-tagged enzyme from Escherichia coli strain BL21(DE3) by metal affinity chromatography, native enzyme from chloroplasts by gel filtration [Pisum sativum]
Names used: GK3 [Arabidopsis thaliana]; GKc [Pisum sativum]; GKpm [Oryza sativa Japonica Group, Arabidopsis thaliana, Pisum sativum]; GMK3 [Arabidopsis thaliana]; organellar GK [Bacillus subtilis]

Gupta, S.; Yadav, S.; Singh, N.; Verma, A.; Siddiqi, I.; Saxena, J.K. Purification and characterization of guanylate kinase, a nucleoside monophosphate kinase of Brugia malayi (2014), Parasitology, 141, 1341-1352.
Organisms: Brugia malayi
Protein: gmk (Q5GS56) (gene GMK)
Reaction and mechanism: ATP + GMP = ADP + GDP (sequential catalytic mechanism)
Natural substrates and products: ATP + GMP <=> ADP + GDP
Substrates and products: ATP + dGMP <=> ADP + dGDP; ATP + GMP <=> ADP + GDP (GMP and ATP served as the most effective phosphate acceptor and donor, respectively); dATP + GMP <=> dADP + GDP; GTP + dAMP <=> GDP + dADP; recombinant enzyme BmGK utilizes both GMP and dGMP as substrates. No activity with dTMP, UMP, CMP, dCMP, IMP, XMP, CTP, UTP, and TTP
Cofactors: ATP
Metals and ions: Mg2+ (required); Mn2+ (can partially substitute for Mg2+)
Inhibitors (-): aurin (82% inhibition at 0.05 mM); Ca2+ (high inhibition at 1 mM); EDTA (complete inhibition at 1 mM); no or poor inhibition by sulfhydryl group inhibitors p-chloromercuribenzoate and N-ethylmaleimide, reducing agents (DTT and BME) and His modification by diethyl dicarbonate. No or poor inhibition by DEC, ivermectin and levamisole; Ni2+ (high inhibition at 1 mM); PMSF (inhibits 65% at 5 mM); suramin (83.5% inhibition at 0.01 mM); Zn2+ (high inhibition at 1 mM)
KM: 0.03 mM for GMP (pH 7.5, 25°C, recombinant enzyme); 0.038 mM for dGMP (pH 7.5, 25°C, recombinant enzyme)
kcat: 510 s-1 for dGMP (pH 7.5, 25°C, recombinant enzyme); 1500 s-1 for GMP (pH 7.5, 25°C, recombinant enzyme)
kcat/KM: 13400 mM-1 s-1 for GMP (pH 7.5, 25°C, recombinant enzyme); 50000 mM-1 s-1 for GMP (pH 7.5, 25°C, recombinant enzyme)
Function: free Mg+2 (not complexed to ATP) and GTP play a regulatory role in catalysis of BmGK. The enzyme shows a higher catalytic efficiency compared to the human enzyme and shows ternary complex (BmGK-GMP-ATP) formation with sequential substrate binding. Homology modelling and docking study with GMP using the crystal structure of the yeast enzyme, PDB ID 1EX7
Subunits: homodimer (2 * 24000, SDS-PAGE, gel filtration and glutaraldehyde cross-linking); the secondary structure of BmGK consists of 45% alpha-helices, 18% beta-sheets, by circular dichrosim analysis
Molecular weight: 24000 Da; 45000 Da (gel filtration)
pH optimum: 7.5
pH range: 6-8 (activity range, profile overview)
Temperature optimum: 40 °C
Temperature range: 15-50 °C (activity range, profile overview)
Cloning: DNA and amino acid sequence determination and analysis, phylogenetic tree, recombinant expression of C-terminally and N-terminally His-tagged enzyme in Escherichia coli BL21 (DE3)
Purification: recombinant His-tagged enzyme from Escherichia coli BL21 (DE3) by nickel affinity chromatography
Names used: ATP: GMP phosphotransferase; BmGK; guanosine monophosphate kinase

Zhang, Y.; Niu, H.; Li, Y.; Chu, H.; Shen, H.; Zhang, D.; Li, G. Mechanistic insight into the functional transition of the enzyme guanylate kinase induced by a single mutation (2015), Sci. Rep., 5, 8405.
Organisms: Saccharomyces cerevisiae
Protein: GUK1 (P15454)
Natural substrates and products: ATP + GMP -> ADP + GDP
Substrates and products: functionally, the guanylate kinase domain is able to interact with a variety of phospho-peptide ligands with high affinity but its binding ability to GMP is low
Cofactors: ATP
Metals and ions: Mg2+ (required)
Function: the open-closed conformational transition in the wild-type enzyme is positive correlated with the process of GMP binding, indicating a GMP-induced closing motion of the enzyme. The GMP-bound enzyme maintains the fully closed state, in the presence of GMP, the inter-domain motions of GK enzyme are significantly restricted. Three residues Ser35, Glu70, and Asp101 more closely coordinate to the guanine ring of GMP. Structure modelling using structure PDB ID 1ex7 as a template
Variants: S35P (the conversed proline residue at this position among all GK domains, drastically impairs the GMP binding affinity and significantly reduces the guanylate kinase activity, functional transition of the enzyme guanylate kinase is induced by a single mutation leading to the functional transition of the enzyme from a phosphoryl transfer kinase into a phosphorprotein interaction domain, molecular dynamic and metadynamics simulations, overview. The serine to proline mutation can also lead to the misrecognition of GMP, explaining the catalytic inactivity of the mutant. The GK domain is in an open state in the S35P mutant)

Adams, M.; Holden, J.; Menon, A.; Schut, G.; Grunden, A.; Hou, C.; Hutchins, A.; Jenney F.E., J.; Kim, C.; Ma, K.; Pan, G.; Roy, R.; Sapra, R.; Story, S.; Verhagen, M. Key role for sulfur in peptide metabolism and in regulation of three hydrogenases in the hyperthermophilic archaeon Pyrococcus furiosus (2001), J. Bacteriol., 183, 716-724 .
Organisms: Pyrococcus furiosus
Substrates and products: ATP + AMP -> 2 ADP
Function: activity remains essentially unchanged with change in the growth condition (maltose + peptides, maltose, maltose + peptides + sulfur S(0), maltose + sulfur S(0), peptides + sulfur S(0))
Expression: activity remains essentially unchanged with change in the growth condition (maltose + peptides, maltose, maltose + peptides + sulfur S(0), maltose + sulfur S(0), peptides + sulfur S(0))
Names used: guanylate kinase

Cai, X.; Zhang, X.; Li, X.; Liu, M.; Liu, X.; Wang, X.; Zhang, H.; Zheng, X.; Zhang, Z. The atypical guanylate kinase MoGuk2 plays important roles in asexual/sexual development, conidial septation, and pathogenicity in the rice blast fungus (2017), Front. Microbiol., 8, 2467 .
Organisms: Pyricularia oryzae
Function: metabolism (the enzyme catalyzes the transfer of a phosphate from ATP to GMP. It is indispensable for converting GMP to GDP and therefore synthesis of GTP); physiological function (the enzyme plays important roles in asexual/sexual development, conidial septation, and pathogenicity. Isoenzyme MoGuk1 likely is essential for Magnaporthe oryzae, and MoGuk2 is involved in the de novo GTP biosynthesis pathway and is important for development and virulence in the rice blast fungus)
Names used: MoGuk1; MoGuk2

Ansari, M.; Ahsan, M.; Yasmin, S.; Sahoo, G.; Saini, V.; Das, P. In silico identification of novel antagonists and binding insights by structural and functional analyses of guanylate kinase of Leishmania donovani and interaction with inhibitors (2017), Gene Rep., 8, 134-143 .
Organisms: Leishmania donovani
Natural substrates and products: ATP + GMP -> ADP + GDP
Inhibitors (-): diospyrin; in silico identification of novel antagonists and binding insights by structural and functional analyses of guanylate kinase of Leishmania donovani and interaction with inhibitors
IC50: 0.0072 mM for diospyrin (pH and temperature not specified in the publication)
Function: drug target (success for treatment with 5'-guanylic acid in conjunction first-line antileishmanial therapies)

Gupta, S.; Yadav, S.; Suryanarayanan, V.; Singh, S.K.; Saxena, J.K. Investigating the folding pathway and substrate induced conformational changes in B. malayi Guanylate kinase (2017), Int. J. Biol. Macromol., 94, 621-633 .
Organisms: Brugia malayi
Substrates and products: ATP + GMP -> ADP + GDP
Function: metabolism (guanylate kinase is one of the key enzymes in nucleotide biosynthesis)
Thermal stability: thermostability of the enzyme is found to be significantly enhanced in the presence of the substrates
Organic solvents: guanidine-HCl (guanidine-HCl unfolding shows monomer molten globule like intermediate at 0.8-1.0 M. Protective role of substrates in maintaining the integrity of the enzyme); urea (1-2 M, an inactive, partially unfolded, dimeric intermediate is observed. Protective role of substrates in maintaining the integrity of the enzyme)
Cloning: expression in Escherichia coli BL21 (DE3)
Names used: BmGK

Khan, N.; Shah, P.P.; Ban, D.; Trigo-Mourino, P.; Carneiro, M.G.; DeLeeuw, L.; Dean, W.L.; Trent, J.O.; Beverly, L.J.; Konrad, M.; Lee, D.; Sabo, T.M. Solution structure and functional investigation of human guanylate kinase reveals allosteric networking and a crucial role for the enzyme in cancer (2019), J. Biol. Chem., 294, 11920-11933 .
Organisms: Homo sapiens
Protein: GUK1 (Q16774)
Natural substrates and products: ATP + GMP -> ADP + GDP
KM: 0.0207 mM for GMP (pH 7.5, 25°C, wild-type enzyme); 0.0296 mM for GMP (pH 7.5, 25°C, mutant enzyme R96G); 0.0315 mM for GMP (pH 7.5, 25°C, mutant enzyme S2L); 0.0368 mM for GMP (pH 7.5, 25°C, mutant enzyme S186Y); 0.0486 mM for GMP (pH 7.5, 25°C, mutant enzyme S121F); 0.0543 mM for GMP (pH 7.5, 25°C, mutant enzyme R116Q); 0.0547 mM for GMP (pH 7.5, 25°C, mutant enzyme V91M); 0.0783 mM for GMP (pH 7.5, 25°C, mutant enzyme G3A)
kcat: 58.5 s-1 for GMP (pH 7.5, 25°C, wild-type enzyme); 77.7 s-1 for GMP (pH 7.5, 25°C, mutant enzyme S2L); 96.5 s-1 for GMP (pH 7.5, 25°C, mutant enzyme S186Y); 100.6 s-1 for GMP (pH 7.5, 25°C, mutant enzyme R96G); 101.4 s-1 for GMP (pH 7.5, 25°C, mutant enzyme S121F); 127 s-1 for GMP (pH 7.5, 25°C, mutant enzyme R116Q); 132.2 s-1 for GMP (pH 7.5, 25°C, mutant enzyme V91M); 184.4 s-1 for GMP (pH 7.5, 25°C, mutant enzyme G3A)
kcat/KM: 2100 mM-1 s-1 for GMP (pH 7.5, 25°C, mutant enzyme S121F); 2300 mM-1 s-1 for GMP (pH 7.5, 25°C, mutant enzyme R116Q); 2400 mM-1 s-1 for GMP (pH 7.5, 25°C, mutant enzyme G3A); 2400 mM-1 s-1 for GMP (pH 7.5, 25°C, mutant enzyme V91M); 2500 mM-1 s-1 for GMP (pH 7.5, 25°C, mutant enzyme S2L); 2600 mM-1 s-1 for GMP (pH 7.5, 25°C, mutant enzyme S186Y); 2800 mM-1 s-1 for GMP (pH 7.5, 25°C, wild-type enzyme); 3400 mM-1 s-1 for GMP (pH 7.5, 25°C, mutant enzyme R96G)
Function: metabolism (critical role in metabolic activation of antiviral and antineoplastic nucleoside-analog prodrugs); metabolism (the only known enzyme responsible for cellular GDP production, making it essential for cellular viability and proliferation)
Variants: G3A (decrease in Tm-value by 1.4°C as compared to wild-type enzyme. Decrease in catalytic efficiency (kcat/Km) by 14%); R116Q (decrease in Tm-value by 1.8°C as compared to wild-type enzyme. Decrease in catalytic efficiency (kcat/Km) by 18%); R96H (decrease in Tm-value by 4°C as compared to wild-type enzyme. Increase in catalytic efficiency (kcat/Km) by 22%); S121F (decrease in Tm-value by 3.6°C as compared to wild-type enzyme. Decrease in catalytic efficiency (kcat/Km) by 25%); S186Y (decrease in Tm-value by 2.8°C as compared to wild-type enzyme. Decrease in catalytic efficiency (kcat/Km) by 7%); S2L (decrease in Tm-value by 1.9°C as compared to wild-type enzyme. Decrease in catalytic efficiency (kcat/Km) by 11%); V91M (decrease in Tm-value by 3°C as compared to wild-type enzyme. Decrease in catalytic efficiency (kcat/Km) by 14%)
Thermal stability: 42.4 °C (Tm value, mutant enzyme R96H); 43.8 °C (Tm value, mutant enzyme S121F); 44.4 °C (Tm value, mutant enzyme V91M); 44.6 °C (Tm value, mutant enzyme S186Y); 45.5 °C (Tm value, mutant enzyme S2L); 45.6 °C (Tm value, mutant enzyme R116Q); 46 °C (Tm value, mutant enzyme G3A); 47.4 °C (Tm value, wild-type enzyme)
Cloning: expression in Escherichia coli C41(DE3)
Names used: GMPK

Levy, J.M.; Nicoll, R.A. Membrane-associated guanylate kinase dynamics reveal regional and developmental specificity of synapse stability (2017), J. Physiol., 595, 1699-1709 .
Organisms: Rattus norvegicus
Function: malfunction (removal of membrane-associated guanylate kinase (MAGUK) via RNAi-mediated knockdown in the CA1 hippocampal region in immature animals causes rapid and lasting reductions in glutamatergic transmission. In mature animals, the same manipulation has little acute effect. The hippocampal dentate gyrus, a region with ongoing adult neurogenesis, is sensitive to MAGUK loss in mature animals, behaving like an immature CA1 cell); physiological function (membrane-associated guanylate kinases (MAGUKs) play an essential role localizing alpha-amino-3-hydroxy-5-methyl-4-isoxazolepropionic acid receptors (AMPARs) in adult rats)
Localisation: membrane (membrane-associated enzyme)
Source tissue: brain
Names used: MAGUK